MNXR182301: RXN-8774.c.metaexp.BETA-L-ARABINOSE_NAD_NADH

Reaction: NADH (MNXM10) + L-arabinono-1,4-lactone (MNXM1674) + H(+) (MNXM1) = beta-L-arabinopyranose (MNXM1369603) + NAD(+) (MNXM8)
Mass and charge balanced.
EC numbers: 1.1.1.46 (L-arabinose 1-dehydrogenase)

The same reaction in each source database:
- ModelSEED rxn37369 (RXN-8774.c.metaexp.BETA-L-ARABINOSE_NAD_NADH): NAD + beta-L-arabinopyranose = NADH + H+ + L-Arabinono-1,4-lactone
